Map3k7 (MGI:MGI:1346877)
Organism: Mus musculus
Type: Gene Ontology causal activity model

Annotated activities:
- Map3k7 has MAP kinase kinase activity [direct assay: PMID 12464436]
- Map3k7 acts causally upstream of or within positive regulation of JNK cascade [genetic interaction: PMID 16260493]
- Map3k7 acts causally upstream of or within MAPK cascade [direct assay: PMID 12556533]
- Map3k7 acts causally upstream of or within transforming growth factor beta receptor signaling pathway (occurs in fibroblast) [mutant phenotype: PMID 16145668]
- Map3k7 acts causally upstream of or within I-kappaB phosphorylation (occurs in fibroblast) [genetic interaction: PMID 16260493]
- Map3k7 acts causally upstream of or within negative regulation of apoptotic signaling pathway [genetic interaction: PMID 16260493]
- Map3k7 acts causally upstream of or within protein phosphorylation [direct assay: PMID 12464436]
- Map3k7 acts causally upstream of or within negative regulation of ripoptosome assembly involved in necroptotic process [genetic interaction: PMID 21052097]
- Map3k7 acts causally upstream of or within regulation of reactive oxygen species metabolic process [mutant phenotype: PMID 21052097]
- Map3k7 acts causally upstream of or within neural tube formation (results in formation of anatomical entity neural tube) [mutant phenotype: PMID 16260493]
- Map3k7 acts causally upstream of or within angiogenesis [mutant phenotype: PMID 16556914]
- Map3k7 has protein binding; input Map2k6 [physical interaction: PMID 12556533]
- Map3k7 has protein binding; input Ppm1l [physical interaction: PMID 12556533]
- Map3k7 has protein binding; input Arhgef28 [physical interaction: PMID 23892723]
- Map3k7 has protein serine/threonine kinase activity; part of positive regulation of canonical NF-kappaB signal transduction [genetic interaction, mutant phenotype: PMID 16260493]
- Map3k7 has scaffold protein binding [sequence orthology: PMID 23776175]
Other statements:
- Map3k7 (located in postsynaptic density) [direct assay: PMID 17114649]